A compound

Properties:
* Formula: C27H43NO8
* Exact mass: 509.2989
* Mol weight: 509.63

Classification:
* Phytochemical compounds > Alkaloids > Alkaloids derived by amination reactions > Terpenoid alkaloids

Name of this compound: Acetylbrowniine
KEGG compound C08654
Also called: Browniine 14-acetate

Cross-references:
* CAS: 65601-04-9
* PubChem: 10847
* KNApSAcK: C00001609 C00027972
* NIKKAJI: J630.293I
